Organism: Homo sapiens

Steps in order:

1. aminocarboxymuconate semialdehyde → quinolinate + H2O + H+
Equation: aminocarboxymuconate semialdehyde → H2O + quinolinate + H+
Takes place in: cytosol
Followed by: step 2

2. 5-phospho-alpha-D-ribose 1-diphosphate + quinolinate + 2 H+ → beta-nicotinate D-ribonucleotide + CO2 + diphosphate
Equation: 2 H+ + 5-phospho-alpha-D-ribose 1-diphosphate + quinolinate → diphosphate + CO2 + beta-nicotinate D-ribonucleotide
Takes place in: cytosol
Enzyme or catalyst: Nicotinate-nucleotide pyrophosphorylase [carboxylating] (QPRT) (EC 2.4.2.19)
Where:
  beta-nicotinate D-ribonucleotide = nicotinic acid D-ribonucleotide
Followed by: step 3

3. ATP + beta-nicotinate D-ribonucleotide + H+ → nicotinate adenine dinucleotide + diphosphate
Equation: ATP + H+ + beta-nicotinate D-ribonucleotide → diphosphate + nicotinate adenine dinucleotide
Takes place in: cytosol
Enzyme or catalyst: PNAT-3 (NMNAT3) | Nicotinamide mononucleotide adenylyltransferase 1 (NMNAT1) | Nicotinamide mononucleotide adenylyltransferase 2 (NMNAT2) (EC 2.7.7.18)
Where:
  nicotinate adenine dinucleotide = deamido-NAD(+)
Followed by: step 4

4. ATP + nicotinate adenine dinucleotide + L-glutamine + H2O → L-glutamate + AMP + NAD+ + diphosphate + H+
Equation: ATP + H2O + nicotinate adenine dinucleotide + gln → diphosphate + glt + H+ + NAD+ + AMP
Takes place in: cytosol
Enzyme or catalyst: Glutamine-dependent NAD(+) synthetase (NADSYN1) (EC 6.3.5.1)

Genes (5): NADSYN1, NMNAT1, NMNAT2, NMNAT3, QPRT

Name of the pathway: NAD biosynthesis from 2-amino-3-carboxymuconate semialdehyde
HumanCyc (Pathway Commons 12) PWY-5653

This is the later portion of the pathway used for de novo biosynthesis of NAD, which starts with the amino acid trp. For the full pathway and more information, please see NAD biosynthesis II (from tryptophan).